MNXR148527: triacylglycerol:3beta-hydroxysteroid O-acyltransferase

Reaction: 3beta-Hydroxysteroid ester (MNXM728498) + Diacylglycerol (MNXM738569) = 3beta-Hydroxysteroid (MNXM729149) + Triacylglycerol (MNXM732989)
Not balanced or not checked.
Compounds:
- 3beta-Hydroxysteroid ester (MNXM728498; keggC:C03587), C20H31O2*, charge 0, SMILES [*]C(=O)O[C@H]1CCC2(C)C(CCC3C4CCCC4(C)CCC32)C1
- Diacylglycerol (MNXM738569; keggC:C00165), C5H6O5*2, charge 0, SMILES [*]C(=O)OCC(CO)OC([*])=O
- 3beta-Hydroxysteroid (MNXM729149; keggC:C02945), C19H32O, charge 0, SMILES CC12CCCC1C1CCC3C[C@@H](O)CCC3(C)C1CC2
- Triacylglycerol (MNXM732989; keggC:C00422), C6H5O6*3, charge 0, SMILES [*]C(=O)OCC(COC([*])=O)OC([*])=O
EC numbers: 2.3.1.77 (triacylglycerol--sterol O-acyltransferase)

The same reaction in each source database:
- KEGG R04055 (triacylglycerol:3beta-hydroxysteroid O-acyltransferase): Triacylglycerol + 3beta-Hydroxysteroid <=> Diacylglycerol + 3beta-Hydroxysteroid ester
